Relations of Homo sapiens ARHGAP19-SLIT1 in Comparative Toxicogenomics Database, through Pathway Commons

ARHGAP19-SLIT1 is affected by cadmium atom [PMID 35301059].